Relations of Homo sapiens PABIR3 in Comparative Toxicogenomics Database, through Pathway Commons

PABIR3 is affected by N(alpha)-methyl-L-tryptophan [PMID 31054353]; benzo[a]pyrene [PMID 27901495]; butanal [PMID 26079696]; ethyl methanesulfonate [PMID 23649840]; fonofos [PMID 22847954]; formaldehyde [PMID 23649840]; methyl methanesulfonate [PMID 23649840]; methylmercury chloride [PMID 28001369]; nickel sulfate [PMID 22714537]; parathion [PMID 22847954]; pentanal [PMID 26079696]; sodium arsenite [PMID 22714537]; terbufos [PMID 22847954]; valproic acid [PMID 24383497, 28001369].